Protein: atg1
Species: Schizosaccharomyces pombe
Database: Gene Ontology annotations (PomBase)
Regulator gene: SPCC63.08c, autophagy serine/threonine protein kinase Atg1

Targets (1):
- atg1 (SPCC63.08c), autophagy serine/threonine protein kinase Atg1: target of protein serine/threonine kinase activity, direct assay, during or as part of macroautophagy, PMID 32909946
